Organism: Maricaulis maris (strain MCS10) (Caulobacter maris)

Sub-pathway: AMP from ADP
Step 1 of 1: Adenylate kinase, gene adk (Mmar10_1774), UniProt Q0ANS1, EC 2.7.4.3
  AMP + ATP = 2 ADP [RHEA:12973]
  Location: Cytoplasm
  Function: Catalyzes the reversible transfer of the terminal phosphate group between ATP and AMP. Plays an important role in cellular energy homeostasis and in adenine nucleotide metabolism.
  Evidence for the pathway: by sequence model

Sub-pathway: AMP from adenine
Step 1 of 1: Adenine phosphoribosyltransferase, gene apt (Mmar10_0743), UniProt Q0ARQ1, EC 2.4.2.7
  AMP + diphosphate = 5-phospho-alpha-D-ribose 1-diphosphate + adenine [RHEA:16609]
  Location: Cytoplasm
  Evidence for the pathway: by sequence model

Pathway: AMP biosynthesis via salvage pathway (purine metabolism) in Maricaulis maris (strain MCS10) (Caulobacter maris).
